Automatic matches of the figure's words to Homo sapiens gene names (unchecked): PANK1, RBM14, APP, AAAS, AAA1, NDUFAB1, CPAT1, GBA1LP

Caption: Optimizing antibiotic production. (A) Increase in precursor substances. (B) Blocking competitive pathways. (C) Release of inhibitory factors in precursor synthesis. (D) Increase precursor utilization
Paper: Effect of Precursors and Their Regulators on the Biosynthesis of Antibiotics in Actinomycetes. Xu Yan, et al. Molecules. 2024 Mar;29(5). PMC10933834, F5
Pathway figure: Optimizing antibiotic production
